A compound

[Properties]
  Formula: C16H12O5
  Exact mass: 284.0685
  Mol weight: 284.26

[Reactions]
  (+)-Sophorol + NADPH + H+ <=> this compound + NADP+ + H2O (R07748)
  this compound <=> (+)-6a-Hydroxymaackiain (R07749)

[Pathways]
  Isoflavonoid biosynthesis (map00943)
  Biosynthesis of secondary metabolites (map01110)

[Classification]
  Lipids > PK  Polyketides > PK12 Flavonoids > PK1207 Pterocarpans
  Phytochemical compounds > Flavonoids > Isoflavonoids > Pterocarpans

This compound is (+)-Maackiain.
KEGG compound C16229

[Cross-references]
  PubChem: 47205537
  ChEBI: 73030
  KNApSAcK: C00019173
  NIKKAJI: J330.617H
